Protectins signaling
Atlas of Inflammation Resolution. Organism: Homo sapiens.

Interactions:
1. IL1B [secreted] => PTGS2 [nucleus] (transcription; inhibited by Protectin Receptors (GPR37) [targetcell]; PMID 15152078)
2. PTGS2 [nucleus] activates cytokine production involved in inflammatory response [targetcell] (PMID 15152078)
3. Protectins activates Protectin Receptors (GPR37) [targetcell] (PMID 30705632)
4. Ca2+ => Ca2+ [targetcell] (transport; catalysed by Protectin Receptors (GPR37) [targetcell]; PMID 30010619)
5. REL [targetcell] => REL:REL [nucleus] (stimulated by Protectin Receptors (GPR37) [targetcell]; PMID 28615451)
6. Protectin Receptors (GPR37) [targetcell] may activate PPP2CA [targetcell] (PMID 28615451)
7. Abeta42 [targetcell] => PTGS2 [nucleus] (transcription; inhibited by Protectin Receptors (GPR37) [targetcell]; PMID 21246057)
8. Protectin Receptors (GPR37) [targetcell] may activate ADAM10 [targetcell] (PMID 21246057)
9. Protectin Receptors (GPR37) [targetcell] may inhibit PPARG [targetcell] (PMID 21246057)
10. Protectin Receptors (GPR37) [targetcell] may activate CCR5 [targetcell] (PMID 19594757)
11. Protectin Receptors (GPR37) [targetcell] may inhibit leukocyte migration [targetcell] (PMID 25139562)
12. Protectin Receptors (GPR37) [targetcell] may activate apoptotic cell clearance [targetcell] (PMID 25139562)
13. Protectin Receptors (GPR37) [targetcell] may activate apoptotic process [targetcell] (PMID 25139562)
14. Ca2+ [targetcell] may activate phagocytosis, engulfment [targetcell] (PMID 30010619)
15. phagocytosis, engulfment [targetcell] may activate apoptotic cell clearance [targetcell] (PMID 28167649)
16. REL:REL [nucleus] activates BIRC3 [targetcell] (PMID 28615451)
17. BIRC3 [targetcell] inhibits apoptotic process [targetcell] (PMID 28615451)
18. PPP2CA [targetcell] inhibits apoptotic process [targetcell] (PMID 28615451)
19. APP => sAPPalpha [targetcell] (catalysed by ADAM10 [targetcell]; PMID 21246057)
20. sAPPalpha [targetcell] activates neurotrophy [targetcell] (PMID 21246057)
21. PPARG [targetcell] activates BACE1 [targetcell] (PMID 21246057)
22. APP => Abeta42 [targetcell] (catalysed by BACE1 [targetcell]; PMID 21246057)
23. CCR5 [targetcell] may inhibit cytokine production involved in inflammatory response (PMID 19594757)
24. PDX may activate AMPK (PRKAA1, PRKAA2, PRKAB1, PRKAB2, PRKAG1, PRKAG2, PRKAG3) [targetcell] (PMID 24813250)
25. PDX may activate positive regulation of cellular response to insulin stimulus [targetcell] (PMID 24813250)
26. PDX may activate IL6 [targetcell] (PMID 24813250)
27. AMPK (PRKAA1, PRKAA2, PRKAB1, PRKAB2, PRKAG1, PRKAG2, PRKAG3) [targetcell] inhibits cytokine production involved in inflammatory response [targetcell] (PMID 24813250)
28. AMPK (PRKAA1, PRKAA2, PRKAB1, PRKAB2, PRKAG1, PRKAG2, PRKAG3) [targetcell] may inhibit IL6 [targetcell] (PMID 24813250)
29. PCTRs activates Protectin Receptors (GPR37) [targetcell] (PMID 30705632)
30. RELA:NFKB1 [cytosol] activates NFKB1:RELA [nucleus] (PMID 28615451)
31. NFKB1:RELA [nucleus] activates cytokine production involved in inflammatory response [targetcell] (PMID 28615451)

Genes: PTGS2, IL1B, NFKB1, RELA, BIRC3, PPP2CA, APP, ADAM10, BACE1, PPARG, IL6, GPR37, PRKAA1, PRKAA2, PRKAB1, PRKAB2, PRKAG1, PRKAG2, PRKAG3, REL

Small molecules and drugs: Ca2+, PDX

Outcomes and processes: apoptotic cell clearance, leukocyte migration, apoptotic process, phagocytosis, engulfment, positive regulation of cellular response to insulin stimulus, cytokine production involved in inflammatory response, neurotrophy